MNXR135608: reaction in the MetaNetX namespace

Reaction: Thermobiszeaxanthin-13-15 = thermozeaxanthin-15
Not balanced or not checked.

The same reaction in each source database:
- ModelSEED rxn07426: Thermozeaxanthin-15 = Thermobiszeaxanthin-13-15
